MNXR134555: R05446

Reaction: 2 NADH (MNXM10) + H(+) (MNXM1) + 2,5-dichlorohydroquinone (MNXM2915) + O2 (MNXM735438) = 5-Chloro-1,2,4-trihydroxybenzene (MNXM5011) + chloride (MNXM735978) + 2 NAD(+) (MNXM8) + H2O (WATER)
Mass and charge balanced.
Compounds:
- NADH (MNXM10; chebi:57945), C21H27N7O14P2, charge -2, SMILES NC(=O)C1=CN([C@@H]2O[C@H](COP(=O)([O-])OP(=O)([O-])OC[C@H]3O[C@@H](N4C=NC5=C4N=CN=C5N)[C@H](O)[C@@H]3O)[C@@H](O)[C@H]2O)C=CC1
- H(+) (MNXM1; mnx:PROTON), H, charge 1, SMILES [H+]
- 2,5-dichlorohydroquinone (MNXM2915; chebi:27545), C6H4Cl2O2, charge 0, SMILES OC1=CC(Cl)=C(O)C=C1Cl
- O2 (MNXM735438; chebi:15379), O2, charge 0, SMILES O=O
- 5-Chloro-1,2,4-trihydroxybenzene (MNXM5011; keggC:C07102), C6H5ClO3, charge 0, SMILES OC1=CC(O)=C(O)C=C1Cl
- chloride (MNXM735978; chebi:17996), Cl, charge -1, SMILES [Cl-]
- NAD(+) (MNXM8; chebi:57540), C21H26N7O14P2, charge -1, SMILES NC(=O)C1=CC=C[N+]([C@@H]2O[C@H](COP(=O)([O-])OP(=O)([O-])OC[C@H]3O[C@@H](N4C=NC5=C4N=CN=C5N)[C@H](O)[C@@H]3O)[C@@H](O)[C@H]2O)=C1
- H2O (WATER; mnx:WATER), H2O, charge 0, SMILES [H]O[H]
EC numbers: 1.14.13.-

The same reaction in each source database:
- ModelSEED rxn03746 (R05446): 2 NADH + O2 + H+ + 2,5-Dichlorohydroquinone = H2O + 2 NAD + Cl- + 5-Chloro-1,2,4-trihydroxybenzene
